Reaction: UDPglucuronate + Luteolin 7-O-glucuronide <-> UDP + Luteolin 7-O-[beta-D-glucuronosyl-(1->2)-beta-D-glucuronide] (SABIO-RK)